Glg1: innate immunity interactions
Curated in InnateDB. Organism: Mus musculus.

- Glg1 physically interacts with Sele (physical interaction). solid phase assay, PMID 11404363
- Stat4 interacts with Glg1 (transcriptional regulation; Glg1 dna). chromatin immunoprecipitation array, CD4-positive helper T cell, PMID 19710469